Organism: Homo sapiens
Source: CORUM
Cell line: HEK 293T cells, MEFs (mouse embryonic fibroblasts)
Purification: coimmunoprecipitation
Reference: PMID 25526307

Subunits (3):
- AMFR (autocrine motility factor receptor): E3 ubiquitin-protein ligase AMFR
- INSIG1 (insulin induced gene 1): Insulin-induced gene 1 protein
- STING1 (stimulator of interferon response cGAMP interactor 1): Stimulator of interferon genes protein

Complex: AMFR-STING-INSIG1 complex, herpes simplex virus 1 induced
AMFR catalyzed the formation of the K27-linked polyubiquitin chains on STING. INSIG1 bridges AMFR and STING in the intracellular DNA-induced signaling.
Functions: protein ubiquitination; ERAD pathway; innate immune response
